MNXR155904: DM cav

Reaction: Cav c (MNXM1092646) [side 1] = Cav c (MNXM1092646) [side 2]
Mass and charge balanced. Transport between compartments.
Compounds:
- Cav c (MNXM1092646; biggM:cav)

The same reaction in each source database:
- BiGG DM_cav_c (DM cav): Cav c [model boundary] = Cav c [cytosol]
